Target: EXOSC9
Organism: Homo sapiens
Identifier: Q06265
Protein name: Exosome complex component RRP45

Regulation collected from pathway and interaction resources:
1. CSNK2A1 (Casein kinase II subunit alpha) activates EXOSC9 [HPRD, PhosphoSite, SIGNOR, iPTMnet, phosphoELM; PMID 19217413]
2. AR (Androgen receptor) regulates transcription of EXOSC9 [HTRIdb; PMID 20610535]
3. E2F4 (Transcription factor E2F4) induces transcription of EXOSC9 [DoRothEA-A, HTRIdb, PAZAR, RegNetwork, TRED, DoRothEA confidence A; PMID 17531812]
4. FOXP3 (Forkhead box protein P3) regulates transcription of EXOSC9 [HTRIdb; PMID 20554955]
5. Phosphorylation at Ser392 by CSNK2A1 [PhosphoSite, SIGNOR; PMID 19217413]
6. Phosphorylation at Ser394 by CSNK2A1 [PhosphoSite, SIGNOR; PMID 19217413]
7. Phosphorylation at Ser411 by CSNK2A1 [HPRD, PhosphoSite, phosphoELM]
8. Binding partners, no direction known: DDX39B [HPRD, SPIKE; PMID 14667819, 17145710]; DIS3 [HINT, HPRD; PMID 20531386, 29906447, 30047866, 11719186, 12788944]; EXOSC1 [HINT, HPRD; PMID 11719186, 12419256, 12788944, 25043052, 26496610, 33961781]; EXOSC2 [HINT, HPRD; PMID 11719186, 12788944, 17412707, 17545563, 26496610, 33961781]; EXOSC3 [HINT, HPRD; PMID 17174896, 20531389, 26496610, 29906447, 30047866, 33961781, 12788944]; EXOSC4 [HINT, HPRD, IntAct, Lit-BM-17, SPIKE; PMID 11719186, 12788944, 17174896, 20531386, 26496610, 29906447, 30047866, 33961781, 15231747, 30021884, 17145710]; EXOSC5 [HINT, HPRD; PMID 11719186, 12788944, 17174896, 26496610, 29906447, 30047866, 33961781]; EXOSC6 [HINT, HPRD; PMID 11719186, 12788944, 26496610, 29906447]; EXOSC7 [HINT, HPRD; PMID 11719186, 12788944, 26496610, 33961781]; EXOSC8 [HINT, HPRD; PMID 11719186, 12788944, 17174896, 26496610, 29906447, 30047866, 33961781]; MPHOSPH6 [HINT, HPRD; PMID 26496610, 28877463, 33961781, 11719186]; UBE2I [Lit-BM-17, SPIKE; PMID 19549727, 20936779]

Intercellular roles and location: intracellular